Reaction: D-alanine (MNXM1105731) + UDP-N-acetyl-alpha-D-muramoyl-L-alanyl-gamma-D-glutamyl-meso-2,6-diaminoheptanedioyl-D-alanine (MNXM1372511) = UDP-N-acetyl-alpha-D-muramoyl-L-alanyl-gamma-D-glutamyl-meso-2,6-diaminopimeloyl-D-alanyl-D-alanine (MNXM732166) + H2O (WATER)
Mass and charge balanced.

The same reaction in each source database:
- KEGG: UDP-N-acetylmuramoyl-L-alanyl-D-glutamyl-6-carboxy-L-lysyl-D-alanyl-D-alanine + H2O <=> UDP-N-acetylmuramoyl-L-alanyl-D-gamma-glutamyl-meso-2,6-diaminopimeloyl-D-alanine + D-Alanine
- MetaCyc: UDP-MurNAc-L-Ala-gamma-D-Glu-meso-DAP-D-Ala-D-Ala + H2O => UDP-MurNAc-L-Ala-gamma-D-Glu-meso-DAP-D-Ala + D-alanine
- Rhea: UDP-N-acetyl-alpha-D-muramoyl-L-alanyl-gamma-D-glutamyl-meso-2,6-diaminopimeloyl-D-alanyl-D-alanine + H2O = UDP-N-acetyl-alpha-D-muramoyl-L-alanyl-gamma-D-glutamyl-meso-2,6-diaminoheptanedioyl-D-alanine + D-alanine
- ModelSEED: H2O + UDP-N-acetylmuramoyl-L-Ala-D-gamma-Glu-6-carboxy-L-Lys-(D-Ala)2 = D-Alanine + UDP-N-acetylmuramoyl-L-Ala-D-gamma-Glu-6-carboxy-L-Lys-D-Ala

Names: UDP-N-acetylmuramoyl-L-alanyl-D-glutamyl-6-carboxy-L-lysyl-D-alanyl-D-alanine carboxypeptidase; serine-type D-Ala-D-Ala carboxypeptidase; muramoylpentapeptide carboxypeptidase
EC numbers: 3.4.16.4 (serine-type D-Ala-D-Ala carboxypeptidase); 3.4.17.8 (muramoylpentapeptide carboxypeptidase)
Source identifiers: KEGG R08850, MetaCyc 3.4.17.8-RXN, Rhea 82555, ModelSEED rxn39923
MetaNetX MNXR150441
